Organism: Gloeothece citriformis (strain PCC 7424) (Cyanothece sp. (strain PCC 7424))

Sub-pathway: heme O from protoheme
Step 1 of 1: Protoheme IX farnesyltransferase, gene ctaB (PCC7424_3688), UniProt B7KHX2, EC 2.5.1.141
  heme b + (2E,6E)-farnesyl diphosphate + H2O = Fe(II)-heme o + diphosphate [RHEA:28070]
  Location: Cell inner membrane; Multi-pass membrane protein
  Evidence for the pathway: by sequence model

Pathway: heme O biosynthesis (porphyrin-containing compound metabolism) in Gloeothece citriformis (strain PCC 7424) (Cyanothece sp. (strain PCC 7424)).
